Herrgård2008_MetabolicNetwork_Yeast (BioModels MODEL0072364382): Anaplerotic reactions
Organism: Saccharomyces cerevisiae
11 reactions.

1. fructose-bisphosphatase (558), EC 3.1.3.11
   D-Fructose 1,6-bisphosphate + H2O ⇌ D-Fructose 6-phosphate + Phosphate  (cytoplasm)

2. Isocitrate lyase (779), EC 4.1.3.1
   Isocitrate ⇌ Glyoxylate + Succinate  (cytoplasm)

3. malate synthase (842), EC 2.3.3.9
   Acetyl-CoA + Glyoxylate + H2O ⇌ CoA + H+ + L-Malate  (peroxisome)
   Evidence: PMID 11846793

4. 2-methylcitrate synthase (853), EC 2.3.3.1
   H2O + Oxaloacetate + Propanoyl-CoA ⇌ 2-Methylcitrate + CoA + H+  (mitochondrion)
   Evidence: PMID 16332871

5. aconitase, mitochondrial (109)
   2-Methylcitrate ⇌ methylisocitrate  (mitochondrion)
   Evidence: PMID 16332871

6. methylisocitrate lyase (852), EC 4.1.3.30
   methylisocitrate ⇌ Pyruvate + Succinate  (mitochondrion)
   Evidence: PMID 16332871

7. malic enzyme (NAD), mitochondrial (860), EC 1.1.1.38
   L-Malate + NAD+ ⇌ CO2 + NADH + Pyruvate  (mitochondrion)

8. malic enzyme (NADP), mitochondrial (861), EC 1.1.1.38
   L-Malate + NADP+ ⇌ CO2 + NADPH + Pyruvate  (mitochondrion)

9. pyruvate carboxylase (1003), EC 6.4.1.1
   ATP + Bicarbonate + Pyruvate ⇌ ADP + H+ + Oxaloacetate + Phosphate  (cytoplasm)

10. phosphoenolpyruvate carboxykinase (1059), EC 4.1.1.49
   ATP + Oxaloacetate ⇌ ADP + CO2 + Phosphoenolpyruvate  (cytoplasm)

11. pyruvate carboxylase (1647), EC 6.4.1.1
   ATP + Bicarbonate + Pyruvate ⇌ ADP + H+ + Oxaloacetate + Phosphate  (cytoplasm)